alkaline proteinase inhibitor AprI (aprI, PA1250)

Organism: Pseudomonas aeruginosa PAO1
Location: Periplasmic
Specific function: endopeptidase inhibitor activity